Pathway figure: Milk exosomes and allergy prevention
Paper: Exosomes of pasteurized milk: potential pathogens of Western diseases. Bodo C. Melnik, et al. J Transl Med. 2019;17:3. PMC6317263, Fig. 2
Text mining of the figure suggests these Homo sapiens genes: SOCS1, DNMT1, FOXP3, SMAD5, CD4, ITK, IL2

Caption: Milk exosomes and allergy prevention. Human breast milk and dairy milk exosomes transfer miR-148a and miR-29b, which both suppress DNA methyltransferase 1 (DNMT1). DNMT1 controls the methylation status of the Treg-specific demethylation region (TSDR) on the FOXP3 promoter. DNMT1 suppression (TSDR hypomethylation) increases FoxP3 expression. Milk exosome-derived miR-155 inhibits suppressor of cytokine signaling 1 (SOCS1), a negative regulator of the JAK-STAT pathway that increases the expression of signal transducer and activator of transcription 5 (STAT5) promoting FoxP3 expression. Milk exosome-derived transforming growth factor-β (TGF-β) enhances SMAD5 signaling that further increases FoxP3 expression, especially in the thymus. Milk exosomes thus promote the induction of FoxP3, the master transcription factor of regulatory T cells (Tregs), the potential mechanism preventing allergy development by breast feeding or raw farm milk consumption during early infancy
